Pathway: lipopolysaccharide biosynthesis
Organism: Burkholderia mallei (strain ATCC 23344)

Class: Bacterial outer membrane biogenesis

Member: 2-dehydro-3-deoxyphosphooctonate aldolase, gene kdsA (BMA1690), UniProt Q62J09, EC 2.5.1.55
  D-arabinose 5-phosphate + phosphoenolpyruvate + H2O = 3-deoxy-alpha-D-manno-2-octulosonate-8-phosphate + phosphate [RHEA:14053]
  Location: Cytoplasm
  Evidence for the pathway: by sequence model
Member: 3-deoxy-manno-octulosonate cytidylyltransferase, gene kdsB (BMA2275), UniProt Q62HI2, EC 2.7.7.38
  3-deoxy-alpha-D-manno-oct-2-ulosonate + CTP = CMP-3-deoxy-beta-D-manno-octulosonate + diphosphate [RHEA:23448]
  Location: Cytoplasm
  Function: Activates KDO (a required 8-carbon sugar) for incorporation into bacterial lipopolysaccharide in Gram-negative bacteria.
  Evidence for the pathway: by sequence model
